TRAPPC4 (Homo sapiens): relations recorded in Comparative Toxicogenomics Database
Gene-to-gene relations here were derived automatically, often by joining two papers through a shared chemical. They need not mean that one gene acts on the other.

TRAPPC4 is affected by 2-palmitoylglycerol [PMID 37199045]; Arsenic Trioxide [PMID 25258189]; CGP 52608 [PMID 28238834]; Delta(9)-tetrahydrocannabinol [PMID 29691375]; Resveratrol [PMID 23557933]; bisphenol A [PMID 29275510]; cadmium atom [PMID 35301059]; clothianidin [PMID 31626844]; cobalt dichloride [PMID 19376846]; copper(II) sulfate [PMID 19549813]; dicrotophos [PMID 28302478]; doxorubicin [PMID 29803840]; hydralazine [PMID 17183730]; ivermectin [PMID 32959892]; ketoconazole [PMID 36621641]; leflunomide [PMID 28988120]; piroxicam [PMID 21858171]; temozolomide [PMID 31758290]; testosterone [PMID 33359661]; trichostatin A [PMID 28542535]; valproic acid [PMID 17183730, 25979313]; vorinostat [PMID 20543569].
TRAPPC4 is in a complex with RORA.